Pathway: gluconeogenesis
Organism: Cupriavidus taiwanensis (strain DSM 17343 / BCRC 17206 / CCUG 44338 / CIP 107171 / LMG 19424 / R1) (Ralstonia taiwanensis (strain LMG 19424))

Class: Carbohydrate biosynthesis

Member: Fructose-1,6-bisphosphatase class 1 1, gene fbp1 (RALTA_A0983), UniProt B3R3R6, EC 3.1.3.11
  beta-D-fructose 1,6-bisphosphate + H2O = beta-D-fructose 6-phosphate + phosphate [RHEA:11064]
  Cofactors: Mg(2+)
  Location: Cytoplasm
  Evidence for the pathway: by sequence model
Member: Fructose-1,6-bisphosphatase class 1 2, gene fbp2 (RALTA_B1696), UniProt B3RBL3, EC 3.1.3.11
  beta-D-fructose 1,6-bisphosphate + H2O = beta-D-fructose 6-phosphate + phosphate [RHEA:11064]
  Cofactors: Mg(2+)
  Location: Cytoplasm
  Evidence for the pathway: by sequence model
Member: Glucose-6-phosphate isomerase, gene pgi (RALTA_A1441), UniProt B3R508, EC 5.3.1.9
  alpha-D-glucose 6-phosphate = beta-D-fructose 6-phosphate [RHEA:11816]
  Location: Cytoplasm
  Function: Catalyzes the reversible isomerization of glucose-6-phosphate to fructose-6-phosphate.
  Evidence for the pathway: by sequence model
Member: Triosephosphate isomerase, gene tpiA (RALTA_A1032), UniProt B3R3W5, EC 5.3.1.1
  D-glyceraldehyde 3-phosphate = dihydroxyacetone phosphate [RHEA:18585]
  Location: Cytoplasm
  Evidence for the pathway: by sequence model
